4,17 beta-dihydroxy-4-androstene-3-one
Mus musculus, Comparative Toxicogenomics Database, MeSH C032278

Effects on cell and tissue processes:
- [Dextran Sulfate affects steroid metabolic process] which results in decreased abundance of 4,17 beta-dihydroxy-4-androstene-3-one, in Testis (PMID 35093514)
